Possible Homo sapiens genes, matched automatically to the figure's text: AKR1C2, TNFSF14, CTNNBL1, BMPR2

Caption: Transcriptional regulation of the PAO/phyllobilin pathway during dark-induced senescence is mainly affected in pao1. Heat maps represent log2 (FC) of gene expression in each of the four studied lines during dark-induced senescence, as indicated in the inset box. Genes/enzymes: ABF, ABA-responsive element binding factor; ABI5, ABA insensitive5; COI1, coronatine insensitive1; EEL, enhance em level; EIN, ethylene insensitive; ELF3, early flowering3; ERF17, ethylene response factor17; MYC, myelocytomastosis; NAC, NAM, ATAF1/2, and CUC2 domain protein; NAP, NAC-like, activated by PA3/PI; ORE1, oresara1; phyB, phytochrome B; PIF, phytochrome interacting factor; PYL9, pyrabactin resistance1-like9; SnRK2, Ser/Thr kinase2; SOC1, suppressor of overexpression of coi1. WT, wild type.
Paper: Pheophorbide a May Regulate Jasmonate Signaling during Dark-Induced Senescence. Sylvain Aubry, et al. Plant Physiol. 2020 Feb;182(2):776-791. PMC6997679, F4
Pathway figure: Transcriptional regulation of the PAO/phyllobilin pathway during dark-induced senescence is mainly affected in pao1
